Organism: Dehalococcoides mccartyi (strain ATCC BAA-2266 / KCTC 15142 / 195) (Dehalococcoides ethenogenes (strain 195))

Sub-pathway: L-tryptophan from chorismate
Step 2 of 5: Anthranilate phosphoribosyltransferase, gene trpD (DET1483), UniProt Q3Z6G6, EC 2.4.2.18
  N-(5-phospho-beta-D-ribosyl)anthranilate + diphosphate = 5-phospho-alpha-D-ribose 1-diphosphate + anthranilate [RHEA:11768]
  Cofactors: Mg(2+)
  Function: Catalyzes the transfer of the phosphoribosyl group of 5-phosphorylribose-1-pyrophosphate (PRPP) to anthranilate to yield N-(5'-phosphoribosyl)-anthranilate (PRA).
  Evidence for the pathway: by sequence model
Step 3 of 5: N-(5'-phosphoribosyl)anthranilate isomerase, gene trpF (DET1485), UniProt Q3Z6G4, EC 5.3.1.24
  N-(5-phospho-beta-D-ribosyl)anthranilate = 1-(2-carboxyphenylamino)-1-deoxy-D-ribulose 5-phosphate [RHEA:21540]
  Evidence for the pathway: by sequence model
Step 4 of 5: Indole-3-glycerol phosphate synthase, gene trpC (DET1484), UniProt Q3Z6G5, EC 4.1.1.48
  1-(2-carboxyphenylamino)-1-deoxy-D-ribulose 5-phosphate + H(+) = (1S,2R)-1-C-(indol-3-yl)glycerol 3-phosphate + CO2 + H2O [RHEA:23476]
  Evidence for the pathway: by sequence model
Step 5 of 5: Tryptophan synthase alpha chain, gene trpA (DET1488), UniProt Q3Z6G1, EC 4.2.1.20
  (1S,2R)-1-C-(indol-3-yl)glycerol 3-phosphate + L-serine = D-glyceraldehyde 3-phosphate + L-tryptophan + H2O [RHEA:10532]
  Function: The alpha subunit is responsible for the aldol cleavage of indoleglycerol phosphate to indole and glyceraldehyde 3-phosphate.
  Evidence for the pathway: by sequence model

Pathway: L-tryptophan biosynthesis (amino-acid biosynthesis) in Dehalococcoides mccartyi (strain ATCC BAA-2266 / KCTC 15142 / 195) (Dehalococcoides ethenogenes (strain 195)).
